Possible Homo sapiens genes, matched automatically to the figure's text: BMP15, BMP6, FSHR, BMP2, BMP7, STAR

Caption: Roles of the BMP system in steroidogenesis and mitogenesis in growing follicles. FSH activates estradiol and progesterone production through the cAMP‐to‐PKA pathway in granulosa cells in the ovary. FSH simultaneously stimulates MAPKs such as ERK and p38 pathways, leading to pathway‐specific modulation of FSH‐induced steroidogenesis. In oocytes, BMP‐15 ligands are synthesized as large precursor molecules, which are dimerized and cleaved by proteolytic processing to produce mature BMP‐15 proteins. BMP‐15 inhibits FSH receptor expression, while BMP‐6 suppresses adenylate cyclase activity, both of which result in reduction of progesterone production. BMP‐2 and ‐4 activate FSH‐induced p38, leading to stimulation of estradiol production. BMP‐7 inhibits FSH‐induced ERK1/2 phosphorylation, leading to upregulation of estradiol production since ERK1/2 activation is directly linked to inhibition of estradiol. In addition to the regulation of steroidogenesis by granulosa cells, oocytes and/or oocyte‐derived factors facilitate FSH‐to‐MAP kinase and BMP‐to‐Smad signaling activity through oocyte‐granulosa cell communication. Oocyte‐derived BMP‐15 also stimulates granulosa cell mitosis and Kit ligand expression. Kit ligand acts through c‐kit on the surface of oocytes to inhibit BMP‐15 expression, forming a negative feedback loop. Kit ligand‐to‐c‐kit signaling also increases granulosa cell mitosis, presumably by stimulating oocytes to secrete some unidentified mitogens
Paper: Unique bioactivities of bone morphogenetic proteins in regulation of reproductive endocrine functions. Fumio Otsuka, et al. Reprod Med Biol. 2011 Sep;10(3):131-142. PMC5892988, F3
Pathway figure: Roles of the BMP system in steroidogenesis and mitogenesis in growing follicles
